Organism: Homo sapiens

Regulation collected from pathway and interaction resources:
MYC (Myc proto-oncogene protein) activates [this gene product] [SPIKE; PMID 17093053]
AR (Androgen receptor) regulates transcription of [this gene product] [HTRIdb; PMID 20610535]

Intercellular roles and location: intracellular, transmembrane, transmembrane predicted

Target: PLD6
Identifier: Q8N2A8
Protein name: Mitochondrial cardiolipin hydrolase